HMGCS2, 3-hydroxy-3-methylglutaryl-CoA synthase 2 (mitochondrial) (Macaca mulatta)
============================================================

Lipid-related gene in the LIPID MAPS Proteome Database (LMP014218). Gene ID 713541. UniProt F7DRJ3.

Alternate names: 3-hydroxy-3-methylglutaryl-CoA synthase 2 (mitochondrial); 3-hydroxy-3-methylglutaryl-Coenzyme A synthase 2 (mitochondrial);
Map Location: chromosome:1
KEGG pathways: Butanoate metabolism; C5 isoprenoid biosynthesis, mevalonate pathway; Metabolic pathways; Synthesis and degradation of ketone bodies; Terpenoid backbone biosynthesis; Valine, leucine and isoleucine degradation
GO function: hydroxymethylglutaryl-CoA synthase activity (IEA)
GO process: isoprenoid biosynthetic process (IEA)
GO component: mitochondrial inner membrane (IEA)
Domains: Hydroxymethylglutaryl-CoA synthase, eukaryotic; Hydroxymethylglutaryl-coenzyme A synthase C-terminal domain; Hydroxymethylglutaryl-coenzyme A synthase, N-terminal; Hydroxymethylglutaryl-coenzyme A synthase, active site; Thiolase-like; Thiolase-like, subgroup